Organism: Ruegeria pomeroyi (strain ATCC 700808 / DSM 15171 / DSS-3) (Silicibacter pomeroyi)

Member: Elongation factor P, gene efp (SPO1244), UniProt Q5LU15
  Location: Cytoplasm
  Function: Involved in peptide bond synthesis. Stimulates efficient translation and peptide-bond synthesis on native or reconstituted 70S ribosomes in vitro. Probably functions indirectly by altering the affinity of the ribosome for aminoacyl-tRNA, thus increasing their reactivity as acceptors for peptidyl transferase.
  Evidence for the pathway: by sequence model

Pathway: polypeptide chain elongation (protein biosynthesis) in Ruegeria pomeroyi (strain ATCC 700808 / DSM 15171 / DSS-3) (Silicibacter pomeroyi).
